Curated chemical-gene interactions, Comparative Toxicogenomics Database
Organism: Homo sapiens

Interactions in context:
- [[Volatile Organic Compounds results in increased abundance of Acrolein] which results in increased abundance of the compound] which results in increased expression of ALPL protein (PMID 34668566)

Compound: S-(2-carboxyethyl)-N-acetylcysteine (MeSH C073258)
